Organism: Pseudoalteromonas translucida (strain TAC 125)

Sub-pathway: 1-deoxy-D-xylulose 5-phosphate from D-glyceraldehyde 3-phosphate and pyruvate
Step 1 of 1: 1-deoxy-D-xylulose-5-phosphate synthase, gene dxs (PSHAa2366), UniProt Q3II09, EC 2.2.1.7
  D-glyceraldehyde 3-phosphate + pyruvate + H(+) = 1-deoxy-D-xylulose 5-phosphate + CO2 [RHEA:12605]
  Cofactors: Mg(2+), thiamine diphosphate
  Function: Catalyzes the acyloin condensation reaction between C atoms 2 and 3 of pyruvate and glyceraldehyde 3-phosphate to yield 1-deoxy-D-xylulose-5-phosphate (DXP).
  Evidence for the pathway: by sequence model

Pathway: 1-deoxy-D-xylulose 5-phosphate biosynthesis (metabolic intermediate biosynthesis) in Pseudoalteromonas translucida (strain TAC 125).
